EC 3.1.1.87: fumonisin B1 esterase

Reaction catalysed:
- fumonisin B1 + 2 H2O = (2S,3S,5R,10R,12S,14S,15R,16R)-2-amino-12,16-dimethylicosane-3,5,10,14,15-pentol + 2 tricarballylate + 2 H(+)
Comments:
- The enzyme is involved in degradation of fumonisin B1.
Class: Hydrolases (EC 3.-.-.-) > Acting on ester bonds (EC 3.1.-.-) > Carboxylic ester hydrolases (EC 3.1.1.-)
Rhea reactions: fumonisin B1 + 2 H2O = (2S,3S,5R,10R,12S,14S,15R,16R)-2-amino-12,16-dimethylicosane-3,5,10,14,15-pentol + 2 tricarballylate + 2 H(+) (RHEA:30363)

Swiss-Prot proteins (1 in 1 organisms):
- Sphingopyxis macrogoltabida (Sphingomonas macrogoltabidus): fumD (D2D3B6)
